genistin gentiobioside biosynthesis

1 reaction in ModelSEED biochemistry, ordered through shared intermediates.

1. genistin 1,6-glucosyltransferase (rxn42172): UDP-glucose + genistin => UDP + H+ + genistein 7-O-gentiobioside

Classes: Isoflavonoid Biosynthesis; Flavonoid Biosynthesis; Phenylpropanoid Derivative Biosynthesis; Secondary Metabolite Biosynthesis